Organism: Francisella tularensis subsp. tularensis (strain WY96-3418)

Member: D-alanine--D-alanine ligase, gene ddl (FTW_1906), UniProt A4J053, EC 6.3.2.4
  2 D-alanine + ATP = D-alanyl-D-alanine + ADP + phosphate + H(+) [RHEA:11224]
  Cofactors: Mg(2+), Mn(2+)
  Location: Cytoplasm
  Function: Cell wall formation.
  Evidence for the pathway: by sequence model
Member: Phospho-N-acetylmuramoyl-pentapeptide-transferase, gene mraY (FTW_1620), UniProt A4IZH0, EC 2.7.8.13
  UDP-N-acetyl-alpha-D-muramoyl-L-alanyl-gamma-D-glutamyl-meso-2,6-diaminopimeloyl-D-alanyl-D-alanine + di-trans,octa-cis-undecaprenyl phosphate = di-trans,octa-cis-undecaprenyl diphospho-N-acetyl-alpha-D-muramoyl-L-alanyl-D-glutamyl-meso-2,6-diaminopimeloyl-D-alanyl-D-alanine + UMP [RHEA:28386]
  Cofactors: Mg(2+)
  Location: Cell inner membrane; Multi-pass membrane protein
  Function: Catalyzes the initial step of the lipid cycle reactions in the biosynthesis of the cell wall peptidoglycan: transfers peptidoglycan precursor phospho-MurNAc-pentapeptide from UDP-MurNAc-pentapeptide onto the lipid carrier undecaprenyl phosphate, yielding undecaprenyl-pyrophosphoryl-MurNAc-pentapeptide, known as lipid I.
  Evidence for the pathway: by sequence model
Member: UDP-N-acetylmuramate--L-alanine ligase, gene murC (FTW_1852), UniProt A4J011, EC 6.3.2.8
  UDP-N-acetyl-alpha-D-muramate + L-alanine + ATP = UDP-N-acetyl-alpha-D-muramoyl-L-alanine + ADP + phosphate + H(+) [RHEA:23372]
  Location: Cytoplasm
  Evidence for the pathway: by sequence model
Member: UDP-N-acetylmuramoylalanine--D-glutamate ligase, gene murD (FTW_1619), UniProt A4IZG9, EC 6.3.2.9
  UDP-N-acetyl-alpha-D-muramoyl-L-alanine + D-glutamate + ATP = UDP-N-acetyl-alpha-D-muramoyl-L-alanyl-D-glutamate + ADP + phosphate + H(+) [RHEA:16429]
  Location: Cytoplasm
  Evidence for the pathway: by sequence model
Member: UDP-N-acetylglucosamine--N-acetylmuramyl-(pentapeptide) pyrophosphoryl-undecaprenol N-acetylglucosamine transferase, gene murG (FTW_0608), UniProt A4IX64, EC 2.4.1.227
  di-trans,octa-cis-undecaprenyl diphospho-N-acetyl-alpha-D-muramoyl-L-alanyl-D-glutamyl-meso-2,6-diaminopimeloyl-D-alanyl-D-alanine + UDP-N-acetyl-alpha-D-glucosamine = di-trans,octa-cis-undecaprenyl diphospho-[N-acetyl-alpha-D-glucosaminyl-(1->4)]-N-acetyl-alpha-D-muramoyl-L-alanyl-D-glutamyl-meso-2,6-diaminopimeloyl-D-alanyl-D-alanine + UDP + H(+) [RHEA:31227]
  Location: Cell inner membrane; Peripheral membrane protein; Cytoplasmic side
  Evidence for the pathway: by sequence model

Pathway: peptidoglycan biosynthesis (cell wall biogenesis) in Francisella tularensis subsp. tularensis (strain WY96-3418).
